(Chol-P-GalNAc)-GalNAc-(Rib-ol)-P-Glc-AATGal-PP-undecaprenol (cpd31790) in ModelSEED biochemistry

formula C95H163N5O35P4, charge -2, mass 2059.24; SMILES CC(=O)N[C@H]1[C@@H](O[C@H]2[C@@H](O)[C@@H](CO)O[C@@H](OC[C@H](O)[C@H](O)[C@H](O)COP(=O)([O-])OC[C@H]3O[C@@H](O[C@H]4[C@@H]([NH3+])[C@@H](C)O[C@@H](OP(=O)([O-])OP(=O)([O-])OC/C=C(/C)CC/C=C(/C)CC/C=C(/C)CC/C=C(/C)CC/C=C(/C)CC/C=C(/C)CC/C=C(/C)CC/C=C(/C)CC/C=C(\C)CC/C=C(\C)CCC=C(C)C)[C@@H]4NC(C)=O)[C@H](O)[C@@H](O)[C@@H]3O)[C@@H]2NC(C)=O)O[C@H](COP(=O)([O-])OCC[N+](C)(C)C)[C@H](O)[C@@H]1O; InChIKey VXZVNUMMYQWZJX-UMIKLXFESA-L

Synonyms: [6-O-(choline-phospho)-N-acetyl-alpha-D-galactosaminyl]-(1->3)-N-acetyl-beta-D-galactosaminyl-[6-O-(phosphoribitol)]-beta-D-glucosyl-(1->3)-2-acetamido-4-amino-2,4,6-trideoxy-beta-D-galactosyl-diphospho-ditrans,octacis-undecaprenol

MetaCyc CPD-19327

Formed in:
- CDPcholine + GalNAc-GalNAc-(Rib-ol)-P-Glc-AATGal-PP-undecaprenol <=> CMP + H+ + (Chol-P-GalNAc)-GalNAc-(Rib-ol)-P-Glc-AATGal-PP-undecaprenol (rxn44837)
Consumed in:
- CDPcholine + (Chol-P-GalNAc)-GalNAc-(Rib-ol)-P-Glc-AATGal-PP-undecaprenol <=> CMP + H+ + (Chol-P-GalNAc)-(Chol-P-GalNAc)-(Rib-ol)-P-Glc-AATGal-PP-undecaprenol (rxn42945)